A KEGG ortholog group

## Functional classification
  KEGG Orthology (KO) > Brite Hierarchies > Protein families: genetic information processing > Membrane trafficking
  KEGG Orthology (KO) > Brite Hierarchies > Protein families: genetic information processing > Chromosome and associated proteins
  Membrane trafficking > Endoplasmic reticulum (ER) - Golgi transport > Others > Others
  Chromosome and associated proteins > Eukaryotic type > Centrosome formation proteins > Spindle formation proteins

This ortholog is reticulon-1.
KEGG ortholog K20721
Symbol: RTN1

## Genes in model organisms
  Homo sapiens (human): RTN1
  Mus musculus (house mouse): Rtn1
  Drosophila melanogaster (fruit fly): Rtnl1
  Rattus norvegicus (rat): Rtn1
  Danio rerio (zebrafish): rtn1a, rtn1b

## Cross-references
  TC: 8.A.102.1.3 8.A.102.1.9

## References
  Roebroek AJ et al. Cloning and expression of alternative transcripts of a novel neuroendocrine-specific gene and identification of its 135-kDa translational product. J Biol Chem 268:13439-47 (1993) PMID:7685762
